Pathway figure: lncRNA SNHG11 Promotes Gastric Cancer Progression by Activating the Wnt/Beta-Catenin Pathway and Oncogenic Autophagy
Paper: lncRNA SNHG11 Promotes Gastric Cancer Progression by Activating the Wnt/β-Catenin Pathway and Oncogenic Autophagy. Qiong Wu, et al. Mol Ther. 2021 Mar 3;29(3):1258-1278. PMC7934455, GA1
Automatic matches of the figure's words to Homo sapiens gene names (unchecked): CUL4A, SNHG11, WNT1, WNT2, WNT2B, WNT3, WNT3A, WNT4, WNT6, WNT7A, WNT7B, WNT8A, WNT8B, WNT9A, WNT9B, WNT10A, WNT10B, WNT11, WNT16, WNT5A, WNT5B, ITK, SLC22A3, CTNNB1, LEF1, TCF7, TCF7L1, TCF7L2, HNF4A, ATG12, MIR1276, DICER1, TARBP2, TARBP2P1, NCOA6

Caption: Figure
